Type: metabolite

Targets:
TPC1 [TPCN1] (activator, activation; pEC50 6.5; human; PMID 24776928)
TPC2 [TPCN2] (activator, activation; pEC50 6.4; human; PMID 23063126)
TRPML1 [MCOLN1] (activator, activation, non-selective; pEC50 7.3; human; Also activates other TRPMLs; PMID 20802798)
TRPML2 [MCOLN2] (activator, activation; human; PMID 20802798)
TRPML3 [MCOLN3] (activator, activation; human; PMID 20802798)

Ligand: phosphatidyl (3,5) inositol bisphosphate